Protoheme biosynthesis in Lacticaseibacillus casei (strain BL23) (Lactobacillus casei)

Class: Porphyrin-containing compound metabolism

Member: Coproporphyrin III ferrochelatase, gene cpfC (LCABL_21650), UniProt B3W963, EC 4.99.1.9
  coproporphyrin III + Fe(2+) => Fe-coproporphyrin III + 2 H(+) [RHEA:49572]
  Location: Cytoplasm
  Evidence for the pathway: by sequence model
